3,3'-diindolylmethane
Oncorhynchus mykiss, Comparative Toxicogenomics Database, MeSH C016392

3,3'-diindolylmethane results in increased expression of mRNA:
- ATP1A2, CALUA, CTSD, DNAJC3, ERCC4, HSP90B1, NME1, P4HB, PASK, PDIA4, PDIA6, PPIB, SEC61B, SSR3, TFPI2, VTG1, ZP2, ZP3 (PMID 16192472)

3,3'-diindolylmethane results in decreased expression of mRNA:
- ANG, ANG2, APOB, DBI, FABP10A, MTNA, PGD, PLIN2, TALDO1, TF (PMID 16192472)

3,3'-diindolylmethane binds to protein:
- ER (PMID 21163906)
